Automatic matches of the figure's words to Homo sapiens gene names (unchecked): IGF1R, EGFR, TSHR

Caption: The IGF-I receptor may form hybrids with the insulin receptor, many other tyrosine kinase receptors outside the insulin-IGF system and G-protein coupled receptors. The figure shows three examples: (A) Hybrids may be formed consisting of an alpha-beta subunit of the IGF-IR linked by disulfide bonds to an alpha-beta subunit of the IR. Downstream signaling of both receptors converge via the canonical PI3K-Akt and ERK signaling pathways. Most functional studies have found that hybrid receptors behave more like IGF-IRs than IRs (See also text). (B) Hybrids may be formed consisting of an alpha-beta subunit of the IGF-IR linked and a monomer of the epidermal growth factor receptor (EGFR) which is also a tyrosine kinase receptor. Downstream signaling of both receptors converge via the canonical PI3K-Akt and ERK signaling pathways. Therefore, inhibition of one receptor of these hybrids may shift the signaling pathway in favor of the other available counterpart receptor. (C) The Thyroid Stimulating Hormone Receptor (TSH receptor), a typical G-protein coupled receptor, may form functional hybrids with the IGF-IR in the cellular membrane by forming a common protein complex. Bidirectional crosstalk between the IGF-IR and TSHR has been demonstrated. Stimulation of the IGF-IR by IGF-I/IGF-IR agonists may trigger the classical signaling pathway of the IGF-IR, leading to downstream kinase-cascade signaling activation. In addition, stimulation of the IGF-IR by IGF-I/IGF-IR agonists may also utilize components of G-protein coupled receptor (GPCR) signaling and activate pathways conventionally used by TSHR.
Paper: New Insights from IGF-IR Stimulating Activity Analyses: Pathological Considerations . Joseph A.M.J.L. Janssen. Cells. 2020 Apr;9(4):862. PMC7226833, F3
Pathway figure: IGF-I receptor may form hybrids with the insulin receptor, many other tyrosine kinase receptors outside the insulin-IGF system and G-protein coupled receptors
